Enzyme: tabersonine synthase
EC 5.5.1.38
Class: Isomerases > Intramolecular lyases > Intramolecular lyases (only sub-subclass identified to date)
Systematic name: dehydrosecodine cyclase (tabersonine-forming)
Also called: TS (gene name)

Reaction
  dehydrosecodine = tabersonine

Reactions in KEGG
  Dehydrosecodine <=> Tabersonine (R13346)

Substrates
  dehydrosecodine

Products
  tabersonine

Pathways
  Indole alkaloid biosynthesis (map00901)
  Metabolic pathways (map01100)
  Biosynthesis of secondary metabolites (map01110)

Comment
  The enzyme, characterized from the plant Catharanthus roseus (Madagascar periwinkle), is a carboxylesterase-like cyclase that catalyses a regio- and enantiodivergent [4+2] cycloaddition reaction to generate the aspidosperma scaffold of tabersonine. cf. EC 5.5.1.37, catharanthine synthase.

Orthologs
  tabersonine synthase (TS, K27795)

History
  EC 5.5.1.38 created 2024

References
  Caputi L et al. Missing enzymes in the biosynthesis of the anticancer drug vinblastine in Madagascar periwinkle. Science 360:1235-1239 (2018) PMID:29724909
  DeMars MD 2nd and O'Connor SE. Evolution and diversification of carboxylesterase-like [4+2] cyclases in aspidosperma and iboga alkaloid biosynthesis. Proc Natl Acad Sci U S A 121:e2318586121 (2024) PMID:38319969
